7(8)-dihydrojusticidin B (cpd23894) in ModelSEED biochemistry

formula C21H18O6, charge 0, mass 366.0; SMILES COc1cc2c(cc1OC)C(c1ccc3c(c1)OCO3)=C1C(=O)OCC1C2; InChIKey TYNZRPOBMSNIAX-UHFFFAOYSA-N

Synonyms: collinusin

MetaCyc CPD-13465

Formed in:
- NAD + 7(8) 7'(8')-tetrahydrojusticidin B <=> NADH + H+ + 7(8)-dihydrojusticidin B (rxn22915)
Consumed in:
- NAD + 7(8)-dihydrojusticidin B <=> NADH + H+ + Justicidin B (rxn22916)